MNXR186435: reaction in the MetaNetX namespace

Reaction: pretenellin B (MNXM1100464) + Reduced flavin (MNXM728242) + O2 (MNXM735438) = 3-[(2E,4E)-4,6-dimethylocta-2,4-dienoyl]-1,4-dihydroxy-5-(4-hydroxyphenyl)pyridin-2(1H)-one (MNXM1368295) + Flavin (MNXM729101) + H2O (WATER)
Not balanced or not checked.
Compounds:
- pretenellin B (MNXM1100464; metacycM:CPD-17123), C21H23NO4, charge 0, SMILES CCC(C)/C=C(C)/C=C/C(=O)C1=C(O)C(C2=CC=C(O)C=C2)=CNC1=O
- Reduced flavin (MNXM728242; seedM:cpd21035), C12H11N4O2*, charge 0, SMILES [*]N1C2=CC(C)=C(C)C=C2NC2C(=O)NC(=O)N=C21
- O2 (MNXM735438; chebi:15379), O2, charge 0, SMILES O=O
- 3-[(2E,4E)-4,6-dimethylocta-2,4-dienoyl]-1,4-dihydroxy-5-(4-hydroxyphenyl)pyridin-2(1H)-one (MNXM1368295; seedM:cpd35140), C21H22NO5, charge -1, SMILES CCC(C)C=C(C)C=CC(=O)C1=C([O-])C(C2=CC=C(O)C=C2)C=[N+]([O-])C1=O
- Flavin (MNXM729101; seedM:cpd11630), C12H9N4O2*, charge 0, SMILES [*]N1C2=CC(C)=C(C)C=C2N=C2C(=O)NC(=O)N=C21
- H2O (WATER; mnx:WATER), H2O, charge 0, SMILES [H]O[H]

The same reaction in each source database:
- ModelSEED rxn45680: O2 + Reduced flavin + 3-[(2E,4E)-4,6-dimethyl-2,4-octadienoyl]-4-hydroxy-5-(4-hydroxyphenyl)-2(1H)-pyridinone = H2O + 2 H+ + Flavin + 3-[(2E,4E)-4,6-dimethylocta-2,4-dienoyl]-1,4-dihydroxy-5-(4-hydroxyphenyl)pyridin-2(1H)-one
